# hsa-miR-532-3p

Organism: Homo sapiens
Source: miRTarBase
Content: experimentally tested microRNA to target interactions; genes are those of the organism named

Repressed targets with strong evidence (5):
- PDPN (podoplanin): Luciferase reporter assay, Western blotting, qRT-PCR (site CCUGUCCCUGACCUCGUGGGAGA); PMID 34939978
- TRAF1 (TNF receptor associated factor 1): Luciferase reporter assay, Western blotting; PMID 32368615
- TRAF2 (TNF receptor associated factor 2): Luciferase reporter assay, Western blotting; PMID 32368615
- TRAF4 (TNF receptor associated factor 4): Luciferase reporter assay, Western blotting; PMID 32368615
- TROAP (trophinin associated protein): Luciferase reporter assay, Western blotting, qRT-PCR (site GUCUGCCCAUGGGACUGGGAGC); PMID 34287099

Weak evidence from CLASH, PMID 23622248 (20):
- ABCF2 (ATP binding cassette subfamily F member 2)
- AFF4 (ALF transcription elongation factor 4)
- AP2B1 (adaptor related protein complex 2 subunit beta 1)
- APP (amyloid beta precursor protein)
- COLGALT1 (collagen beta(1-O)galactosyltransferase 1)
- CRY2 (cryptochrome circadian regulator 2)
- CTNNB1 (catenin beta 1)
- EIF3I (eukaryotic translation initiation factor 3 subunit I)
- ENTREP3 (endosomal transmembrane epsin interactor 3)
- ILF3 (interleukin enhancer binding factor 3)
- KLHL15 (kelch like family member 15)
- MED14 (mediator complex subunit 14)
- MED18 (mediator complex subunit 18)
- METTL18 (methyltransferase 18, RPL3 N3(tau)-histidine)
- PPP3R1 (protein phosphatase 3 regulatory subunit B, alpha)
- PPP3R2 (protein phosphatase 3 regulatory subunit B, beta)
- PRPF8 (pre-mRNA processing factor 8)
- RAB5IF (RAB5 interacting factor)
- SBK1 (SH3 domain binding kinase 1)
- SCMH1 (Scm polycomb group protein homolog 1)

Weak evidence from HITS-CLIP, PMID 19536157 (41):
- AMOTL2 (angiomotin like 2)
- ANKRD18A (ankyrin repeat domain 18A)
- ATP2B1 (ATPase plasma membrane Ca2+ transporting 1)
- ATP9A (ATPase phospholipid transporting 9A)
- CAMK2G (calcium/calmodulin dependent protein kinase II gamma)
- CAMK4 (calcium/calmodulin dependent protein kinase IV)
- CCDC152 (coiled-coil domain containing 152)
- CLIC5 (CLIC family member 5)
- DHCR24 (24-dehydrocholesterol reductase)
- DLEU1 (deleted in lymphocytic leukemia 1)
- DPYSL5 (dihydropyrimidinase like 5)
- ESM1 (endothelial cell specific molecule 1)
- GARIN1A (golgi associated RAB2 interactor 1A)
- GATAD2B (GATA zinc finger domain containing 2B)
- GPAT4 (glycerol-3-phosphate acyltransferase 4)
- KLF2 (KLF transcription factor 2)
- LRRC15 (leucine rich repeat containing 15)
- MAFK (MAF bZIP transcription factor K)
- MYLK3 (myosin light chain kinase 3)
- NEK8 (NIMA related kinase 8)
- PCYT1A (phosphate cytidylyltransferase 1A, choline)
- PIAS2 (protein inhibitor of activated STAT 2)
- PIGR (polymeric immunoglobulin receptor)
- PNMA3 (PNMA family member 3)
- POLL (DNA polymerase lambda)
- PPP1R12C (protein phosphatase 1 regulatory subunit 12C)
- PRKAB1 (protein kinase AMP-activated non-catalytic subunit beta 1)
- PXMP4 (peroxisomal membrane protein 4)
- QSOX1 (quiescin sulfhydryl oxidase 1)
- RAB21 (RAB21, member RAS oncogene family)
- RAPGEF6 (Rap guanine nucleotide exchange factor 6)
- RBM41 (RNA binding motif protein 41)
- RPTN (repetin)
- SRCIN1 (SRC kinase signaling inhibitor 1)
- SREBF1 (sterol regulatory element binding transcription factor 1)
- STK4 (serine/threonine kinase 4)
- SVOP (SV2 related protein)
- TEAD1 (TEA domain transcription factor 1)
- TRUB2 (TruB pseudouridine synthase family member 2)
- TSPAN11 (tetraspanin 11)
- ZCCHC24 (zinc finger CCHC-type containing 24)

Weak evidence from HITS-CLIP, PMID 23313552 (7):
- GNAS (GNAS complex locus)
- HAS2 (hyaluronan synthase 2)
- PTCHD3 (patched domain containing 3 (gene/pseudogene))
- TEF (TEF transcription factor, PAR bZIP family member)
- THOC2 (THO complex subunit 2)
- USP15 (ubiquitin specific peptidase 15)
- ZNF878 (zinc finger protein 878)

Weak evidence from HITS-CLIP, PMID 23824327 (89):
- ABHD2 (abhydrolase domain containing 2, acylglycerol lipase)
- ABI2 (abl interactor 2)
- ADK (adenosine kinase)
- AGTRAP (angiotensin II receptor associated protein)
- AIFM2 (AIF family member 2, ferroptosis suppressor)
- ANKFY1 (ankyrin repeat and FYVE domain containing 1)
- ARSL (arylsulfatase L)
- BCL11B (BCL11 transcription factor B)
- CALCOCO2 (calcium binding and coiled-coil domain 2)
- CALHM5 (calcium homeostasis modulator family member 5)
- CCR4 (C-C motif chemokine receptor 4)
- CD200 (CD200 molecule)
- CDK2 (cyclin dependent kinase 2)
- CELSR3 (cadherin EGF LAG seven-pass G-type receptor 3)
- CMKLR1 (chemerin chemokine-like receptor 1)
- CYCS (cytochrome c, somatic)
- DARS2 (aspartyl-tRNA synthetase 2, mitochondrial)
- DDA1 (DET1 and DDB1 associated 1)
- DNAAF3 (dynein axonemal assembly factor 3)
- DNAJB13 (DnaJ heat shock protein family (Hsp40) member B13)
- DNPEP (aspartyl aminopeptidase)
- ELAVL3 (ELAV like RNA binding protein 3)
- ELK1 (ETS transcription factor ELK1)
- EMC7 (ER membrane protein complex subunit 7)
- EPHB2 (EPH receptor B2)
- ETV3 (ETS variant transcription factor 3)
- EZH2 (enhancer of zeste 2 polycomb repressive complex 2 subunit)
- FAM13B (family with sequence similarity 13 member B)
- FAXC (failed axon connections homolog, metaxin like GST domain containing)
- FGFR1OP2 (FGFR1 oncogene partner 2)
- FOXK1 (forkhead box K1)
- GATD3 (glutamine amidotransferase class 1 domain containing 3)
- GRIN2B (glutamate ionotropic receptor NMDA type subunit 2B)
- GSTCD (glutathione S-transferase C-terminal domain containing)
- HEBP2 (heme binding protein 2)
- IER5 (immediate early response 5)
- IFT38 (intraflagellar transport 38)
- KLHL21 (kelch like family member 21)
- KPNA6 (karyopherin subunit alpha 6)
- KREMEN1 (kringle containing transmembrane protein 1)
- LHFPL2 (LHFPL tetraspan subfamily member 2)
- LRRC3C (leucine rich repeat containing 3C)
- LTBP2 (latent transforming growth factor beta binding protein 2)
- MEAK7 (MTOR associated protein MEAK7)
- MGST3 (microsomal glutathione S-transferase 3)
- MYO1F (myosin IF)
- NAGS (N-acetylglutamate synthase)
- NFYA (nuclear transcription factor Y subunit alpha)
- NOTCH2NLA (notch 2 N-terminal like A)
- NR2F2 (nuclear receptor subfamily 2 group F member 2)
- ORC6 (origin recognition complex subunit 6)
- PAFAH1B1 (platelet activating factor acetylhydrolase 1b regulatory subunit 1)
- PAK3 (p21 (RAC1) activated kinase 3)
- PLEKHM3 (pleckstrin homology domain containing M3)
- POLR3G (RNA polymerase III subunit G)
- POP4 (POP4 ribonuclease P/MRP subunit)
- PRKAR2A (protein kinase cAMP-dependent type II regulatory subunit alpha)
- PSMC1 (proteasome 26S subunit, ATPase 1)
- PTAFR (platelet activating factor receptor)
- PWWP2A (PWWP domain containing 2A)
- RCAN3 (regulator of calcineurin 3)
- REL (REL proto-oncogene, NF-kB subunit)
- RESF1 (retroelement silencing factor 1)
- RIPOR2 (RHO family interacting cell polarization regulator 2)
- RRM2 (ribonucleotide reductase regulatory subunit M2)
- S1PR1 (sphingosine-1-phosphate receptor 1)
- SH3TC2 (SH3 domain and tetratricopeptide repeats 2)
- SLC25A44 (solute carrier family 25 member 44)
- SLC35E4 (solute carrier family 35 member E4)
- SPAG16 (sperm associated antigen 16)
- SYAP1 (synapse associated protein 1)
- SYNJ2BP (synaptojanin 2 binding protein)
- TIMM8A (translocase of inner mitochondrial membrane 8A)
- TMEM50A (transmembrane protein 50A)
- TMEM92 (transmembrane protein 92)
- TRAPPC10 (trafficking protein particle complex subunit 10)
- TRAPPC3L (trafficking protein particle complex subunit 3L)
- TRIM35 (tripartite motif containing 35)
- TRIM72 (tripartite motif containing 72)
- TXNRD3 (thioredoxin reductase 3)
- ULK2 (unc-51 like autophagy activating kinase 2)
- VIPR1 (vasoactive intestinal peptide receptor 1)
- WDFY2 (WD repeat and FYVE domain containing 2)
- WNT7B (Wnt family member 7B)
- ZC2HC1C (zinc finger C2HC-type containing 1C)
- ZNF507 (zinc finger protein 507)
- ZNF582 (zinc finger protein 582)
- ZNF682 (zinc finger protein 682)
- ZNF829 (zinc finger protein 829)

Weak evidence from HITS-CLIP, PMID 24906430 (2):
- BTN3A2 (butyrophilin subfamily 3 member A2)
- PTCHD1 (patched domain containing 1)

Weak evidence from HITS-CLIP, PMID 27418678 (1):
CACNA1A

Weak evidence from HITS-CLIP, PMID 28735896 (1):
USH1G

Weak evidence from PAR-CLIP, PMID 20371350 (4):
MBD6, PXDN, RUNDC3B, TRPM3

Weak evidence from PAR-CLIP, PMID 21572407 (12):
ASB16, BBS5, BCAS4, CEP89, FRAT2, GOSR1, HTR7, KRABD4, MIS18A, PDZD8, PURB, ZC3H12C

Weak evidence from PAR-CLIP, PMID 22012620 (17):
ACKR5, ANKRD65, C18orf32, C3orf36, CMTM6, KIFC1, PALM2AKAP2, PHF12, PLXDC1, SCN9A, SKIDA1, SLC25A42, SLCO1B3, TMEM119, TRAF3IP2, VPS4A, WT1

Weak evidence from PAR-CLIP, PMID 22291592 (1):
- XPR1 (xenotropic and polytropic retrovirus receptor 1)

Weak evidence from PAR-CLIP, PMID 23446348 (9):
ACSL6, EREG, F2, MFN2, PLPBP, PPM1A, SMUG1, TEP1, TUBB4A

Weak evidence from PAR-CLIP, PMID 23592263 (5):
- SLC7A5 (solute carrier family 7 member 5)
- GAN (gigaxonin)
- CDCA8 (cell division cycle associated 8)
- MRPS27 (mitochondrial ribosomal protein S27)
- ERCC1 (ERCC excision repair 1, endonuclease non-catalytic subunit)

Weak evidence from PAR-CLIP, PMID 23708386 (1):
- C2CD4B (C2 calcium dependent domain containing 4B)

Weak evidence from PAR-CLIP, PMID 26701625 (7):
- RUSF1 (RUS family member 1)
- HSD3B7 (hydroxy-delta-5-steroid dehydrogenase, 3 beta- and steroid delta-isomerase 7)
- PHLDA1 (pleckstrin homology like domain family A member 1)
- TBC1D24 (TBC1 domain family member 24)
- DDOST (dolichyl-diphosphooligosaccharide--protein glycosyltransferase non-catalytic subunit)
- LIF (LIF interleukin 6 family cytokine)
- FBXO44 (F-box protein 44)

Weak evidence from PAR-CLIP, PMID 27292025 (3):
- ZNF844 (zinc finger protein 844)
- THAP6 (THAP domain containing 6)
- NUDT9 (nudix hydrolase 9)
